Pathway figure: Graphic summary
Paper: A defective dNTP pool hinders DNA replication in cell cycle-reactivated terminally differentiated muscle cells. Deborah Pajalunga, et al. Cell Death Differ. 2017 May;24(5):774-784. PMC5423118, F8
Candidate Homo sapiens genes, from OCR of the figure and alias matching: TK1, DCTD, TK2

Caption: Graphic summary. (a) Graphical representation of the main results of this work. The nucleotide pool is adequate and balanced in myoblasts, allowing fast DNA replication. Upon differentiation into myotubes, muscle cells deeply silence transcription of a few genes involved in dTTP synthesis, exemplified by TK1. Accordingly, such genes display markedly reduced histone H3 lysine 9 acetylation and their products are depleted in myotubes, in spite of cell cycle re-entry. Loss of key metabolic enzymes leads to a dramatic fall in dTTP and, indirectly, dGTP levels. As a consequence, cell cycle reactivation in myotubes is marred by slow DNA replication, accompanied by DNA damage. (b) Synthesis of thymidine triphosphate in mammalian cells. dTTP synthesis occurs through two pathways: de novo synthesis by RNR and salvage of TdR. The latter is initiated by two thymidine kinases, cytosolic TK1, expressed in S phase, and mitochondrial TK2, which is a constitutively expressed enzyme. During S phase, RNR is composed by homodimers of the R1 and R2 subunits, whereas in non-dividing or differentiated cells R2 is replaced by p53R2. De novo-produced thymidine monophosphate (dTMP) derives from deoxyuridine monophosphate (dUMP) via methylation by TS. In its turn, dUMP derives from (i) dephosphorylation of dUDP produced by RNR and (ii) deamination of deoxycytidine monophosphate (dCMP) by DCTD. The latter process prevails in mammalian cells. The salvage pathway receives TdR from the intracellular catabolism of dTMP by 5′-nucleotidases (cytosolic cdN and mitochondrial mdN) and of dTTP by the nuclear dNTP-triphosphohydrolase SAMHD1 or via uptake from the extracellular environment. In terminally differentiated myotubes DCTD, TS and TK1 are strongly repressed (barred arrows) and reactivation by p21 and p27 silencing fails to induce them to levels approaching those of proliferating cells. Thus both pathways converging on dTMP, an essential precursor of dTTP, are severely impaired in reactivated myotubes
